A KEGG ortholog group

Functional classification
* KEGG Orthology (KO) > Brite Hierarchies > Protein families: metabolism > Peptidases and inhibitors
* Peptidases and inhibitors > Serine peptidases > Family S16: lon protease family

The ortholog described above: Lon-like protease
KEGG ortholog K07177

Genes in model organisms
* Bacillus subtilis subsp. subtilis 168: ylbL
* Mycobacterium tuberculosis H37Rv: Rv3194c

Cross-references
* COG: COG3480
